Pathway figure: Cytokine signaling pathway triggered by internalized free IgG antibody
Paper: Cytosolic Internalization of Anti-DNA Antibodies by Human Monocytes Induces Production of Pro-inflammatory Cytokines Independently of the Tripartite Motif-Containing 21 (TRIM21)-Mediated Pathway. Hyunjoon Park, et al. Front Immunol. 2018;9:2019. PMC6131520, F7
Possible Homo sapiens genes, matched automatically to the figure's text: NR2C2, TRIM21, TNF, NFKB1, IKBKG, CHUK, IKBKB

Caption: Proposed cytokine signaling pathway triggered by internalized free IgG antibody. The 3D8 IgG-N434D mutant, which is not recognized by TRIM21, induces human monocytes to produce more IL-8 and TNF-α than cells exposed to wt 3D8 IgG. An as-yet-unknown cytosolic Fc sensor may be responsible for cytokine signaling triggered by entry of free IgG to the cytosol.
